Reaction: H(+) + 3-oxo-5beta-cholan-24-oate + NADPH = NADP(+) + lithocholate
Mass and charge balanced.

The same reaction in each source database:
- KEGG: Lithocholic acid + NADP+ <=> 3-Oxo-5beta-cholanate + NADPH + H+
- MetaCyc: lithocholate + NADP+ => 3-dehydrolithocholate + NADPH + H+
- Rhea: lithocholate + NADP(+) = 3-oxo-5beta-cholan-24-oate + NADPH + H(+)
- SABIO-RK: H+ + NADPH + 3-Oxo-5beta-cholanate = NADP+ + 3alpha-Hydroxy-5beta-cholanate
- ModelSEED: NADP + Lithocholate = NADPH + H+ + 3-Oxo-5beta-cholanate

Names: lithocholate:NADP+ 3-oxidoreductase; lithocholate dehydrogenase; RXN-12689.c; 11beta-hydroxysteroid dehydrogenase; 3(or 17)alpha-hydroxysteroid dehydrogenase; 3alpha-hydroxysteroid dehydrogenase (Re-specific); 3alpha-hydroxycholanate dehydrogenase (NADP(+)); 3alpha-hydroxysteroid 3-dehydrogenase (Si-specific)
EC numbers: 1.1.1.-; 1.1.1.146 (11beta-hydroxysteroid dehydrogenase); 1.1.1.209 (3(or 17)alpha-hydroxysteroid dehydrogenase); 1.1.1.213 (3alpha-hydroxysteroid dehydrogenase (Re-specific)); 1.1.1.392 (3alpha-hydroxycholanate dehydrogenase (NADP(+))); 1.1.1.50 (3alpha-hydroxysteroid 3-dehydrogenase (Si-specific))
Source identifiers: KEGG R11145, MetaCyc RXN-12689, Rhea 47496, SABIO-RK 10578, ModelSEED rxn23106
MetaNetX MNXR151009
